Roadmap of molecular changes and cellular phenotypes when cells lose MLL3/4-COMPASS
Therapeutic targeting of metabolic vulnerabilities in cancers with MLL3/4-COMPASS epigenetic regulator mutations. Zibo Zhao, et al. J Clin Invest. 2023 Jul 3;133(13). PMC10313365, F8

To identify targetable cellular vulnerabilities that arise when MLL3/4 are compromised, a variety of multiomics approaches were utilized including a synthetic lethality screen and metabolic, transcriptomic, and proteomic profiling. In addition to the downregulation of MLL3/4 target genes, the loss of MLL3/4 also leads to the activation of MLL1/COMPASS, which drives the upregulated expression of de novo purine metabolism genes. This upregulation was found to be reversible by the specific inhibition of interaction between MLL1 and the cofactor WDR5. These findings led to the therapeutic evaluation of the de novo purine nucleotide synthesis pathway targeting in MLL4 mutant colorectal cancer using lometrexol, a specific inhibitor of the purine synthesis enzyme GART. This promising approach may offer new hope for patients with MLL4 mutant colorectal cancer

Candidate Homo sapiens genes, from OCR of the figure and alias matching: WDR5, ASH2L, RBBP5, DPY30, NCOA6
